Possible Homo sapiens genes, matched automatically to the figure's text: SMAD2, SMAD3, SMAD7, AR

Caption: Hic-5, which is induced by TGF-β through a mechanism that is yet to be resolved, binds to and inactivates both Smad3 and Smad7. Inactivation of Smad7 through its degradation relieves the inhibitory action of Smad7 on TGF-β receptors, which leads to phosphorylation and thus activation of Smads 2 and 3. Depletion of Smad7 frees up Hic-5 and is expected to enable further binding to and suppression of Smad3. We thus propose that the overall effect of Hic-5 on TGF-β signaling is inhibition of Smad3-dependent pathway and enhancement of Smad2-dependent or Smad-independent pathway.
Paper: Smad7 is Inactivated through a Direct Physical Interaction with the LIM Protein Hic-5/ARA55. Hui Wang, et al. Oncogene. ;27(54):6791-6805. PMC3285457, F6
Pathway figure: Smad7 is Inactivated through a Direct Physical Interaction with the LIM Protein Hic-5/ARA55
